One subsystem of iCstr1197FB23 (BioModels MODEL2304270003), a genome-scale metabolic model of Corynebacterium striatum: 10 reactions and 11 genes.

1. Cyanide sulfurtransferase, EC 2.8.1.1
   Hydrogen cyanide + Thiosulfate → 2 H+ + Sulfite + Thiocyanate  (default)
   Genes: I6J27_13285 or I6J27_04640 or I6J27_04880

2. Homoserine O-succinyltransferase, EC 2.3.1.46
   L-Homoserine + Succinyl-CoA → CoA + O-Succinyl-L-homoserine  (default)

3. O succinylhomoserine lyase  H2S, EC 2.5.1.-, 2.5.1.48
   Hydrogen sulfide + O-Succinyl-L-homoserine ⇌ L-Homocysteine + Succinate  (default)

4. Sulfate adenylyltransferase, EC 2.7.7.4
   ATP + H+ + Sulfate → Adenosine 5'-phosphosulfate + Diphosphate  (default)
   Genes: I6J27_04510 and I6J27_04515

5. Adenylyl-sulfate kinase, EC 2.7.1.25
   Adenosine 5'-phosphosulfate + ATP → ADP + H+ + 3'-Phosphoadenylyl sulfate  (default)
   Genes: I6J27_04515

6. 3'-Phospho-5'-adenylyl sulfate 3'-phosphohydrolase, EC 3.1.3.7
   H2O + 3'-Phosphoadenylyl sulfate → Adenosine 5'-phosphosulfate + Phosphate  (default)
   Genes: I6J27_12105

7. Phosphoadenylyl-sulfate reductase (thioredoxin), EC 1.8.4.8
   3'-Phosphoadenylyl sulfate + Reduced thioredoxin → 2 H+ + Adenosine 3',5'-bisphosphate + Sulfite + Oxidized thioredoxin  (default)
   Genes: I6J27_03315 or I6J27_03920 or I6J27_04505

8. Serine O-acetyltransferase, EC 2.3.1.30
   Acetyl-CoA + L-Serine ⇌ O-Acetyl-L-serine + CoA  (default)
   Genes: I6J27_05395

9. Cysteine synthase, EC 2.5.1.47, 2.5.1.65
   O-Acetyl-L-serine + Hydrogen sulfide → Acetate + L-Cysteine  (default)
   Genes: I6J27_05400

10. Taurine dioxygenase, EC 1.14.11.17
   2-Oxoglutarate + O2 + Taurine → Aminoacetaldehyde + CO2 + H+ + Sulfite + Succinate  (default)

Genes: I6J27_04515, I6J27_12105, I6J27_13285, I6J27_04640, I6J27_04880, I6J27_05400, I6J27_03315, I6J27_03920, I6J27_04505, I6J27_04510, I6J27_05395

Subsystem: Sulfur metabolism